Organisms with evidence: Tanacetum cinerariifolium
Source: MetaCyc

Reactions in order:
1. 2 prenyl diphosphate => diphosphate + (R,R)-chrysanthemyl diphosphate (EC 2.5.1.67)
   enzyme: chrysanthemyl diphosphate synthase [Tanacetum cinerariifolium], encoded by CDS (L7RFF8); cofactors: Mg2+; located in plastid
2. (R,R)-chrysanthemyl diphosphate + H2O => (R,R)-chrysanthemol + diphosphate
   enzyme: chrysanthemyl diphosphate phosphohydrolase [Tanacetum cinerariifolium], encoded by CDS (L7RFF8); located in plastid
3. (R,R)-chrysanthemol + NAD+ => (R,R)-chrysanthemal + NADH + H+ (EC 1.1.1.-)
   enzyme: trans-chrysanthemol dehydrogenase [Tanacetum cinerariifolium], encoded by ADH2 (A0A2I7G3B3)
4. (R,R)-chrysanthemal + NAD(P)+ + H2O => (R,R)-chrysanthemate + NAD(P)H + 2 H+ (EC 1.2.1.-)
   enzyme: trans-chrysanthemal dehydrogenase [Tanacetum cinerariifolium], encoded by ALDH1 (A0A2I7G3B0)
5. (R,R)-chrysanthemate + coenzyme A + ATP => (R,R)-chrysanthemoyl CoA + AMP + diphosphate (EC 6.2.1.-)
   no enzyme is linked to this step in the database
6. dinor-12-oxo-phytodienoate => (S)-pyrethrolone
   no enzyme is linked to this step in the database
7. (S)-pyrethrolone + (R,R)-chrysanthemoyl CoA => pyrethrin I + coenzyme A
   enzyme: pyrethrin I synthase, gene not recorded
   enzyme: pyrethrin I synthase [Tanacetum cinerariifolium], encoded by GLIP; located in extracellular space

Genes (4): CDS, ADH2, ALDH1, GLIP

This is the pathway pyrethrin I biosynthesis

Identifier: PWY-6926
Pathway class: Insecticide Biosynthesis
Linked pathways: dinor-12-oxo-phytodienoate -> jasmonic acid biosynthesis
Expected taxonomic range: asterids
Expected taxonomic range: Chrysanthemum
